MNXR124000: muropeptide:proton symport

Reaction: PMF (MNXM01) [side 1] + GlcNAc-1,6-anhMurNAc-L-Ala-gamma-D-Glu-meso-DAP-D-Ala (MNXM1372015) [side 1] = PMF (MNXM01) [side 2] + GlcNAc-1,6-anhMurNAc-L-Ala-gamma-D-Glu-meso-DAP-D-Ala (MNXM1372015) [side 2]
Mass and charge balanced. Transport between compartments.

The same reaction in each source database:
- MetaCyc TRANS-RXN0-226 (muropeptide:proton symport): H+ [outside] + GlcNAc-1,6-anhMurNAc-L-Ala-gamma-D-Glu-meso-DAP-D-Ala [outside] <=> H+ [inside] + GlcNAc-1,6-anhMurNAc-L-Ala-gamma-D-Glu-meso-DAP-D-Ala [inside]
- ModelSEED rxn29119 (TRANS-RXN0-226.cp): H+ [outside] + GlcNAc-1,6-anhMurNAc-L-Ala-gamma-D-Glu-DAP-D-Ala [outside] = H+ [inside] + GlcNAc-1,6-anhMurNAc-L-Ala-gamma-D-Glu-DAP-D-Ala [inside]
